9-(benzoyloxy)-2-(3-furanyl)dodecahydro-6a,10b-dimethyl-4,10-dioxo-2H-naphtho(2,1-c)pyran-7-carboxylic acid methyl ester
organism not stated, Comparative Toxicogenomics Database, MeSH C502982

Interactions in context:
- 9-(benzoyloxy)-2-(3-furanyl)dodecahydro-6a,10b-dimethyl-4,10-dioxo-2H-naphtho(2,1-c)pyran-7-carboxylic acid methyl ester binds to and results in increased activity of OPRM1 protein (PMID 27556704)
